New Hormonal Therapies for Castration Resistant Prostate Cancer
New Hormonal Therapies for Castration Resistant Prostate Cancer. Elahe A. Mostaghel, et al. Endocrinol Metab Clin North Am. ;40(3):625-642. PMC3167094, F1

In the classical pathway (solid gray arrow), C21 precursors (pregnenolone and progesterone) are converted to the C19 adrenal androgens DHEA and androstenedione (AED) by the sequential hydroxylase and lyase activity of CYP17A1. Circulating adrenal androgens (including the sulfated form of DHEA, DHEA-S), enter the prostate and can be converted to testosterone by a series of reactions involving the activity of HSD3B, HSD17B and AKR1C enzymes. Testosterone is then converted to the potent androgen DHT by the activity of SRD5A. In the backdoor pathway to DHT synthesis (short gray arrows), C21 precursors are first acted upon by SRD5A and the reductive 3α-HSD activity of the AKR1C family member, AKR1C2, followed by conversion to C19 androgens via the lyase activity of CYP17A. DHT is subsequently generated by the action of HSD17B3 and an oxidative 3α-HSD enzyme, including HSD17B6 (also called RL-HSD) or HSD17B10 (as well as RODH4, RODH5 and NT 3α-HSD, not shown). Adapted from Mostaghel EA, Nelson PS. Intracrine androgen metabolism in prostate cancer progression: mechanisms of castration resistance and therapeutic implications. Best Pract Res Clin Endocrinol Metab. 2008;22:243, with permission.

Text mining of the figure suggests these Homo sapiens genes: STS, HSD17B3, AKR1C3, HSD17B2, SRD5A1, AKR1C2, AKR1C1, HSD17B10, UGT2B15
